Target: RAD17
Organism: Homo sapiens
Identifier: O75943
Protein name: Cell cycle checkpoint protein RAD17

Regulation collected from pathway and interaction resources:
- ATR (Serine/threonine-protein kinase ATR) activates RAD17 [BioGRID, Cui2007, HINT, HPRD, HPRD-phos, Kinexus, PhosphoPoint, PhosphoSite, REACH, SIGNOR, SPIKE, Sparser, Wang, dbPTM, iPTMnet, phosphoELM; PMID 31266951, 11418864, 14724280, 23345434, 10608806, 0, 11687627, 16872911, 16885023, 25893301, 33820915, 19230642, 21680713, 24971543, 26854234, 14500819]
- ATM (Serine-protein kinase ATM) activates RAD17 [HPRD, HPRD-phos, InnateDB, Kinexus, NCI-PID, NetworKIN, PhosphoPoint, PhosphoSite, REACH, SIGNOR, SPIKE, Sparser, Wang, dbPTM, iPTMnet, phosphoELM; PMID 10608806, 11418864, 0, 17570479, 17110331, 27364693, 11687627, 14500819]
- ATR+ATRIP complex activates RAD17 [SPIKE; PMID 12919958]
- CSNK1E (Casein kinase I isoform epsilon) acts on RAD17 [PhosphoSite; PMID 31353086]
- CSNK2A1 (Casein kinase II subunit alpha) acts on RAD17 [PhosphoSite; PMID 29902452]
- MCM7 (DNA replication licensing factor MCM7) activates RAD17 [HPRD, Wang; PMID 15538388]
- Signalling regulators without a cited paper, each acts on RAD17: CSNK2B [PhosphoSite]
- Signalling regulators without a cited paper, each activates RAD17: TREX1 [Wang]
- Signalling regulators without a cited paper, each inhibits RAD17: YWHAZ [Wang]
- hsa-miR-182-5p targets the mRNA of RAD17 [miRTarBase; PMID 23249749]
- hsa-miR-205-5p targets the mRNA of RAD17 [miRTarBase; PMID 31514456]
- hsa-miR-506 targets the mRNA of RAD17 [miRTarBase; PMID 35924161]
- Phosphorylation at Ser470 by ATM [HPRD, KEA; PMID 10608806, 11418864]; ATR [HPRD, KEA; PMID 10608806, 11418864]
- Phosphorylation at Ser480 by ATM [HPRD, KEA; PMID 10608806, 11418864]; ATR [HPRD, KEA; PMID 10608806, 11418864]
- Phosphorylation at Ser549 by ATM [HPRD, KEA; PMID 10608806, 11418864]; ATR [HPRD, KEA; PMID 10608806, 11418864]
- Phosphorylation at Ser559 by ATM [HPRD, KEA; PMID 10608806, 11418864]; ATR [HPRD, KEA; PMID 10608806, 11418864]
- Phosphorylation at Thr633 by ATM [PhosphoSite]
- Phosphorylation at Ser635 by ATM [HPRD, KEA; PMID 10608806, 11418864, 0]; ATR [HPRD, KEA; PMID 10608806, 11418864, 0]
- Phosphorylation at Ser645 by ATM [HPRD, KEA; PMID 10608806, 11418864, 0]; ATR [HPRD, KEA; PMID 10608806, 11418864, 0]
- Phosphorylation at Ser646 by ATR [HPRD, KEA, PhosphoSite, REACH, SIGNOR, Sparser, dbPTM, phosphoELM; PMID 10608806, 11418864, 11687627, 19230642, 21680713, 24971543, 26854234, 14500819]; ATM [HPRD, KEA, NCI-PID, PhosphoSite, REACH, SIGNOR, Sparser, dbPTM, phosphoELM; PMID 10608806, 11418864, 17570479, 27364693, 11687627, 14500819]
- Phosphorylation at Ser656 by ATM [HPRD, KEA, NCI-PID, PhosphoSite, SIGNOR, dbPTM, phosphoELM; PMID 10608806, 11418864, 17570479, 11687627, 14500819]; ATR [HPRD, KEA, PhosphoSite, SIGNOR, dbPTM, phosphoELM; PMID 10608806, 11418864, 11687627, 14500819]
- Phosphorylation at Ser678 by CSNK2A1 [PhosphoSite]; CSNK2B [PhosphoSite]
- Phosphorylation at Thr681 by CSNK1E [PhosphoSite]
- Binding partners, no direction known: HUS1 [HINT, HPRD, SPIKE, Wang; PMID 12578958, 19535328, 27387238, 33961781, 35271311, 10884395, 16189514]; RAD1 [BioGRID, Cui2007, HINT, HPRD, SPIKE, Wang; PMID 29902452, 31353086, 12578958, 19535328, 27387238, 33961781, 35819203, 36841485, 10884395, 11418864, 16189514]; RFC2 [HINT, Wang; PMID 14605214, 14624239, 33961781, 35271311, 35819203]; RFC3 [HINT, Wang; PMID 14605214, 14624239, 33961781, 35271311, 35819203]; RFC4 [DIP, HINT, HPRD, SPIKE, Wang; PMID 12400013, 14605214, 14624239, 33961781, 35271311, 35819203, 11907025, 16189514]; RFC5 [HINT, SPIKE, Wang; PMID 14605214, 14624239, 33961781, 35271311, 35819203, 16189514]; SNU13 [HPRD, Lit-BM-17, SPIKE; PMID 10593953, 16189514]

Intercellular roles and location: intracellular